A compound

Properties
- Formula: C36H52O15
- Exact mass: 724.3306
- Mol weight: 724.79

Classification
- Compounds with biological roles > Steroids > 24-Carbon atoms > Bufanolide derivatives
- Lipids > ST  Sterol lipids > ST01 Sterols > ST0113 Bufanolides and derivatives
- Phytochemical compounds > Terpenoids > Steroids > Bufanolide

This compound is Hellebrin.
KEGG compound C08868
Also called: Hellebrigenin 3-O-glucosylrhamnoside

Cross-references
- CAS: 13289-18-4
- PubChem: 11061
- LIPIDMAPS: LMST01130006
- KNApSAcK: C00003624
- NIKKAJI: J70.083E
